Swimming behavior enabled by lbx1a and lbx1b Drer
GO-CAM causal activity model. Organism: Danio rerio.
Gene products: lbx1a, lbx1b

Activities:
1. activity of lbx1a [mutant phenotype: PMID 41440000]
   is causally upstream of or within thigmotaxis [mutant phenotype: PMID 41440000]
2. activity of lbx1a [mutant phenotype: PMID 41440000]
   is causally upstream of or within swimming behavior [mutant phenotype: PMID 41440000]
3. activity of lbx1b [mutant phenotype: PMID 41440000]
   is causally upstream of or within swimming behavior [mutant phenotype: PMID 41440000]